MNXR181523: alcohol dehydrogenase [NAD(P)+]

Reaction: NADH + decanal = (S)-cis-verbenol + NAD(+)
Not balanced or not checked.
Compounds:
- NADH (MNXM10; chebi:57945), C21H27N7O14P2, charge -2, SMILES NC(=O)C1=CN([C@@H]2O[C@H](COP(=O)([O-])OP(=O)([O-])OC[C@H]3O[C@@H](N4C=NC5=C4N=CN=C5N)[C@H](O)[C@@H]3O)[C@@H](O)[C@H]2O)C=CC1
- decanal (MNXM7260; chebi:31457), C10H20O, charge 0, SMILES CCCCCCCCCC=O
- (S)-cis-verbenol (MNXM30094; chebi:233296), C10H16O, charge 0, SMILES CC1=C[C@H](O)[C@H]2C[C@@H]1C2(C)C
- NAD(+) (MNXM8; chebi:57540), C21H26N7O14P2, charge -1, SMILES NC(=O)C1=CC=C[N+]([C@@H]2O[C@H](COP(=O)([O-])OP(=O)([O-])OC[C@H]3O[C@@H](N4C=NC5=C4N=CN=C5N)[C@H](O)[C@@H]3O)[C@@H](O)[C@H]2O)=C1
EC numbers: 1.1.1.71 (alcohol dehydrogenase [NAD(P)(+)])

The same reaction in each source database:
- ModelSEED rxn36197 (alcohol dehydrogenase [NAD(P)+]; ALCOHOL-DEHYDROGENASE-NADP+-RXN.c.metaexp.CPD-8490_CPD-8832_NAD_NADH; alcohol dehydrogenase [NAD(P)]; alcohol:NAD(P)+ oxidoreductase; aldehyde reductase (NADPH/NADH); retinal reductase): NAD + 5 H+ + (+)-cis-verbenol = NADH + Decanal
